IL-6R interaction with gp130 for Stat3-mediated inflammatory target gene expression
Intestinal Inflammation and Regeneration–Interdigitating Processes Controlled by Dietary Lipids in Inflammatory Bowel Disease. Soon Jae Kwon, et al. Int J Mol Sci. 2024 Jan;25(2). PMC10816399, F2

The role of IL-6R interaction with gp130 for Stat3-mediated inflammatory target gene expression. Gp130 chain dimerization by the IL-6-IL6R complex stimulates the non-overlapping intracellular signaling pathway via phosphorylation of the cytoplasmic region of gp130 linked with the Janus kinase family. Abbreviations: IL-6, interlukin-6; IL-6R, interlukin-6 receptor; gp130, glycoprotein 130

Text mining of the figure suggests these Homo sapiens genes: STAT3, MMP1, SOCS3, SOCS1, IGF1
